Pathway: dUMP biosynthesis
Organism: Acidobacterium capsulatum (strain ATCC 51196 / DSM 11244 / BCRC 80197 / JCM 7670 / NBRC 15755 / NCIMB 13165 / 161)

Class: Pyrimidine metabolism

Sub-pathway: dUMP from dCTP (dUTP route)
Step 1 of 2: dCTP deaminase, gene dcd (ACP_3335), UniProt C1F6A5, EC 3.5.4.13
  dCTP + H2O + H(+) = dUTP + NH4(+) [RHEA:22680]
  Evidence for the pathway: by sequence model
